Pathway figure: Targeting Adiponectin in Breast Cancer
Paper: Targeting Adiponectin in Breast Cancer. Rawan Nehme, et al. Biomedicines. 2022 Nov;10(11):2958. PMC9687473, F1
Text mining of the figure suggests these Homo sapiens genes: FAS, BAX, CCND1

Caption: Potent anti-cancer activities of adiponectin by modulating a wide range of signaling pathways. Adiponectin binds to AdipoR1/2 and (1) inhibits cell proliferation by activating AMKP and inhibiting MAKP, (2) induces cell cycle arrest by indirect inhibition of Cyclin D1 through the Wnt pathway, (3) inhibits invasiveness by activating LKB1 and PP2A, (4) induces apoptosis by activating Bax, Caspase 8, and P53 and decreasing the cellular lipid pool through the inhibition of FAS, (5) induces autophagy through LKB1 and AMKP, (6) decreases cell survival through the inhibition of ERK and PI3K, and finally, (7) inhibits leptin-induced carcinogenesis by decreasing the expression of Leptin and the Leptin receptor. ADP: Adiponectin, Bax: Bcl-2–associated X, FAS: Fatty acid synthase, PP2A: Protein phosphatase 2A, LKB1: Liver kinase B1, AMPK: Adenosine monophosphate-activated protein kinase, MAPK: Mitogen-activated protein kinase, WIF1: Wnt inhibitory factor-1, Wnt: Wingless-related integration site, ERK: Extracellular signal-regulated kinase, PI3K: Phosphatidylinositol 3-kinase, Akt: Protein kinase B, Ob-R: Leptin receptor.
